sema3fb (ZFIN:ZDB-GENE-050513-2)
GO-CAM causal activity model. Organism: Danio rerio.

Annotated activities:
- sema3fb has neuropilin binding [PMID 31349972]